One subsystem of Published model iCR744, a genome-scale metabolic model of an organism that the file does not name: 1 reaction.
The model file names no subsystems; reactions are grouped by the subsystem or pathway that their identifiers have in BiGG, VMH, KEGG or MetaCyc, so a group may be only a fragment of its pathway.

- uaagmda -> h + peptido_EC + udcpdp in the cytoplasm. Peptidoglycan subunit synthesis, no gene assigned.

Subsystem: Peptidoglycan Metabolism